Compound: 1-Alkyl-2-acetyl-sn-glycerol
KEGG compound C03820
Also called: 2-Acetyl-1-alkyl-sn-glycerol; 1-O-Alkyl-2-acetyl-sn-glycerol

[Properties]
  Formula: C5H9O4R

[Reactions]
  2-Acetyl-1-alkyl-sn-glycero-3-phosphate + H2O <=> 1-Alkyl-2-acetyl-sn-glycerol + Orthophosphate (R03454, EC 3.1.3.59)
  1-Alkyl-2-acetyl-sn-glycerol + H2O <=> 1-Alkyl-sn-glycerol + Acetate (R04043, EC 3.1.1.71)
  CDP-choline + 1-Alkyl-2-acetyl-sn-glycerol <=> CMP + 2-Acetyl-1-alkyl-sn-glycero-3-phosphocholine (R04321, EC 2.7.8.2)
  Acyl-CoA + 1-Alkyl-2-acetyl-sn-glycerol <=> CoA + 1-O-Alkyl-2-acetyl-3-acyl-sn-glycerol (R04363, EC 2.3.1.125)

[Pathways]
  Ether lipid metabolism (map00565)
  Metabolic pathways (map01100)

[Classification]
  Lipids > GL  Glycerolipids > GL02 Diradylglycerols > GL0202 1-alkyl,2-acylglycerols

[Comment]
  Generic compound in reaction hierarchy

[Cross-references]
  PubChem: 6564
